Pathway figure: Plausible Metal-Free Ancestral Analogue of the Krebs Cycle Composed Entirely of Alpha-Ketoacids.
Paper: A Plausible Metal-Free Ancestral Analogue of the Krebs Cycle Composed Entirely of α-Ketoacids. R. Trent Stubbs, et al. Nat Chem. ;12(11):1016-1022. PMC8570912, F1

Caption: The α-ketoacid pathway (inner green arrows) resembles transformations within the r-TCA (black) and glyoxylate (purple) cycles. Starting from pyruvate (I) or oxaloacetate (VIII), under mild aqueous conditions, the α-ketoacid pathway requires only the addition of glyoxylate (II), acting as both the carbon source and reductant, to progress through a series of α-ketoacid analogs of metabolic carboxylate intermediates. The glyoxylate cycle in modern biology similarly uses acetyl-CoA (in place of pyruvate) and glyoxylate as building blocks. Although likely a later evolutionary invention, intermediates of the α-ketoacid pathway can be transformed into their respective TCA cycle intermediates via oxidative decarboxylation in the presence of an appropriate oxidant (peach arrows).
